glucose inhibited division protein B GidB protein (gidB, PA5564)

Organism: Pseudomonas aeruginosa PAO1
Location: Unknown
General function: rRNA base methylation, rRNA processing
Specific function: methyltransferase activity, rRNA (guanine-N7-)-methyltransferase activity, rRNA methyltransferase activity

Gene Ontology
Component: cytoplasm
Function: methyltransferase activity; rRNA (guanine-N7-)-methyltransferase activity; rRNA methyltransferase activity
Process: rRNA base methylation; rRNA processing